TPP regulon
Corynebacterium urealyticum DSM 7109, RegPrecise 3

Biological process: Thiamine biosynthesis
Effector: Thiamine pyrophosphate
Regulator family: RF00059
Regulog: TPP - Corynebacteriaceae
Regulator type: RNA regulatory element
Size: 12 genes in 3 operons
Method: comparative genomics reconstruction; positions are relative to the first gene's start codon

Regulated operons:
Operon thiD-tenA
  Element: AATAACGCAAGGGGT... at -143 (score 50.7)
  thiD-tenA (cur_0377): Phosphomethylpyrimidine kinase (EC 2.7.4.7) / Thiaminase II (EC 3.5.99.2)
Operon thiC-thiE-cg0121-thiO-thiS-thiG-thiF
  Element: TACCGAAATACGGGC... at -112 (score 58)
  thiC (cur_1103): Phosphomethylpyrimidine synthase
  thiE (cur_1104): Thiamin-phosphate pyrophosphorylase (EC 2.5.1.3)
  cg0121 (cur_1105): major facilitator superfamily permease
  thiO (cur_1106): Glycine oxidase ThiO (EC 1.4.3.19)
  thiS (cur_1107): Sulfur carrier protein ThiS
  thiG (cur_1108): Thiazole synthase
  thiF (cur_1109): Sulfur carrier protein adenylyltransferase ThiF
Operon ykoE-ykoD-ykoC-hmpK
  Element: CCGACCAACGCGGGA... at -108 (score 37.2)
  ykoE (cur_0414): Substrate-specific component YkoE of thiamin-regulated ECF transporter for HydroxyMethylPyrimidine
  ykoD (cur_0415): Duplicated ATPase component YkoD of energizing module of thiamin-regulated ECF transporter for HydroxyMethylPyrimidine
  ykoC (cur_0416): Transmembrane component YkoC of energizing module of thiamin-regulated ECF transporter for HydroxyMethylPyrimidine
  hmpK (cur_0417): predicted hydroxymethylpyrimidine kinase
